C1y-C2y:*-*:C1a+C1y+C1y-C1a+C1y+C2y; C1y-C2y:*-*:C1a+C1y+C5x-C1a+C2y+C5x; C1y-C2y:*-*:C1b+C1y+C1y-C1b+C1y+C2y; C1y-C2y:*-*:C1b+C1y+C5x-C1b+C2y+C5x
KEGG reaction class RC01982 (atom-type changes at the reaction centre, the different atoms and the matched atoms)

Substrate-product pairs
L-Urobilinogen / I-Urobilinogen

Reactions
I-Urobilinogen + 4 H+ <=> L-Urobilinogen (R06257)

Pathways
Porphyrin metabolism (rn00860)
